Pathway: LPS lipid A biosynthesis
Organism: Desulfitobacterium hafniense (strain DSM 10664 / DCB-2)

Class: Bacterial outer membrane biogenesis

Member: Bifunctional protein GlmU, gene glmU (Dhaf_0091), UniProt B8FY55, EC 2.7.7.23, 2.3.1.157
  alpha-D-glucosamine 1-phosphate + acetyl-CoA = N-acetyl-alpha-D-glucosamine 1-phosphate + CoA + H(+) [RHEA:13725]
  N-acetyl-alpha-D-glucosamine 1-phosphate + UTP + H(+) = UDP-N-acetyl-alpha-D-glucosamine + diphosphate [RHEA:13509]
  Cofactors: Mg(2+)
  Location: Cytoplasm
  Evidence for the pathway: by sequence model
